# 2-Methylpropanoyl-CoA + 5 Methylmalonyl-CoA + 7 Malonyl-CoA + 9 NADPH + 9 H+ <=> 6,8a-Seco-6,8a-deoxy-5-oxoavermectin ''2b'' aglycone + 12 CO2 + 13 CoA + 5 H2O + 9 NADP+
KEGG reaction R06482

Equation:
2-Methylpropanoyl-CoA + 5 Methylmalonyl-CoA + 7 Malonyl-CoA + 9 NADPH + 9 H+ <=> 6,8a-Seco-6,8a-deoxy-5-oxoavermectin ''2b'' aglycone + 12 CO2 + 13 CoA + 5 H2O + 9 NADP+

Compounds:
* H2O (C00001, H2O)
* NADPH (C00005, C21H30N7O17P3)
* NADP+ (C00006, C21H29N7O17P3)
* CoA (C00010, C21H36N7O16P3S)
* CO2 (C00011, CO2)
* H+ (C00080, H)
* Malonyl-CoA (C00083, C24H38N7O19P3S)
* 2-Methylpropanoyl-CoA (C00630, C25H42N7O17P3S)
* Methylmalonyl-CoA (C02557, C25H40N7O19P3S)
* 6,8a-Seco-6,8a-deoxy-5-oxoavermectin ''2b'' aglycone (C11953, C33H48O8)

Substrate-product pairs:
* NADPH / NADP+ (RC00001)
* CoA / Malonyl-CoA (RC00004)
* CoA / 2-Methylpropanoyl-CoA (RC00004)
* CoA / Methylmalonyl-CoA (RC00004)
* 2-Methylpropanoyl-CoA / 6,8a-Seco-6,8a-deoxy-5-oxoavermectin ''2b'' aglycone (RC02913)
* Methylmalonyl-CoA / 6,8a-Seco-6,8a-deoxy-5-oxoavermectin ''2b'' aglycone (RC02914)
* Methylmalonyl-CoA / 6,8a-Seco-6,8a-deoxy-5-oxoavermectin ''2b'' aglycone (RC02915)
* Methylmalonyl-CoA / 6,8a-Seco-6,8a-deoxy-5-oxoavermectin ''2b'' aglycone (RC02920)
* Methylmalonyl-CoA / 6,8a-Seco-6,8a-deoxy-5-oxoavermectin ''2b'' aglycone (RC02921)
* Methylmalonyl-CoA / 6,8a-Seco-6,8a-deoxy-5-oxoavermectin ''2b'' aglycone (RC02922)
* Malonyl-CoA / 6,8a-Seco-6,8a-deoxy-5-oxoavermectin ''2b'' aglycone (RC02923)
* Malonyl-CoA / 6,8a-Seco-6,8a-deoxy-5-oxoavermectin ''2b'' aglycone (RC02924)
* Malonyl-CoA / 6,8a-Seco-6,8a-deoxy-5-oxoavermectin ''2b'' aglycone (RC02925)
* Malonyl-CoA / 6,8a-Seco-6,8a-deoxy-5-oxoavermectin ''2b'' aglycone (RC02926)
* Malonyl-CoA / 6,8a-Seco-6,8a-deoxy-5-oxoavermectin ''2b'' aglycone (RC02927)
* Malonyl-CoA / 6,8a-Seco-6,8a-deoxy-5-oxoavermectin ''2b'' aglycone (RC02928)
* Malonyl-CoA / 6,8a-Seco-6,8a-deoxy-5-oxoavermectin ''2b'' aglycone (RC02929)

Pathways:
* Biosynthesis of 12-, 14- and 16-membered macrolides (map00522)

Orthologs:
* avermectin polyketide synthase AveA1 (aveA1, K14371)
* avermectin polyketide synthase AveA2 (aveA2, K24567)
* avermectin polyketide synthase AveA3 (aveA3, K24568)
* avermectin polyketide synthase AveA4 (aveA4, K24569)

Comment:
* type I polyketide synthase, AveA1-4
